Pathway figure: Comparison of engineered biosynthetic pathways for de novo production of thebaine and hydrocodone in E. coli (red) and S. cerevisiae (blue)
Paper: Emerging molecular biology tools and strategies for engineering natural product biosynthesis. Wei Xu, et al. Metab Eng Commun. 2020 Jun;10:e00108. PMC7283510, F3
Possible Homo sapiens genes, matched automatically to the figure's text: MT-CO2, TYR

Caption: Comparison of engineered biosynthetic pathways for de novo production of thebaine and hydrocodone in E. coli (red) and S. cerevisiae (blue). Enzymes and substrates are labelled in different colours for variation of pathway reconstitution in different microorganisms. TYR, tyrosine hydroxylase; DoDC, dopa decarboxylase; NCS, (S)-norcoclaurine synthase; 6OMT, norcoclaurine 6-O-methyltransferase; CNMT, coclaurine N-methyltransferase; NMCH, N-methylcoclaurine hydroxylase; 4′OMT, 3′-hydroxy-N-methylcoclaurine 4′-O-methyltransferase; DRS-DRR/STORR, 1,2-dehydroreticuline synthase-1,2-dehydroreticuline reductase; SalSyn, salutaridine synthase; SalR, salutaridine reductase; SalAT, salutaridinol 7-O-acetyltransferase; T6ODM, thebaine 6-O-demethylase; morB, morphinone reductase. The strategies and tools to optimize different parts of pathways are highlighted in boxes above and below figure. (For interpretation of the references to color in this figure legend, the reader is referred to the Web version of this article.)
